Putative model outlining the IFNG signaling pathway mediating the GVT effects of allogeneic HSCT
IFN-γ mediates graft-versus-breast cancer effects via enhancing cytotoxic T lymphocyte activity. QIANJIE ZHAO, et al. Exp Ther Med. 2014 Aug;8(2):347-354. PMC4079438, Figure 7

Putative model outlining the IFN-γ signaling pathway mediating the GVT effects of allogeneic HSCT. HSCT, hematopoietic stem cells transplantation. IFN, interferon; GVT, graft-versus-tumor; CTL, cytotoxic T lymphocyte.

Candidate Homo sapiens genes, from OCR of the figure and alias matching: CD4, CD8B, CD8A
